beta-D-Gal-(1->4)-beta-D-Gal-(1->4)-[beta-D-GlcNAc-(1->2)]-beta-D-Glc-(1->3)-alpha-D-GalNAc-PP-Und (cpd47408) in ModelSEED biochemistry

formula C89H146N2O32P2, charge -2, mass 1818.074; SMILES CC(=O)N[C@H]1[C@H](O[C@H]2[C@H](O[C@H]3[C@@H](O)[C@@H](CO)O[C@H](OP(=O)([O-])OP(=O)([O-])OC/C=C(/C)CC/C=C(/C)CC/C=C(/C)CC/C=C(/C)CC/C=C(/C)CC/C=C(/C)CC/C=C(/C)CC/C=C(/C)CC/C=C(\C)CC/C=C(\C)CCC=C(C)C)[C@@H]3NC(C)=O)O[C@H](CO)[C@@H](O[C@@H]3O[C@H](CO)[C@H](O[C@@H]4O[C@H](CO)[C@H](O)[C@H](O)[C@H]4O)[C@H](O)[C@H]3O)[C@@H]2O)O[C@H](CO)[C@@H](O)[C@@H]1O; InChIKey FVLUMGNKHORNGW-FTVCJHJSSA-L

Synonyms: beta-D-galactopyranosyl-(1->4)-beta-D-galactopyranosyl-(1->4)-[N-acetyl-beta-D-galactosaminyl-(1->2)]-beta-D-glucopyranosyl-(1->3)-N-acetyl-alpha-D-galactosaminyl-diphospho-ditrans,octacis-undecaprenol

MetaCyc CPD-23918

Formed in:
- UDP-D-galactopyranose + beta-D-Gal-(1->4)-[beta-D-GlcNAc-(1->2)]-beta-D-Glc-(1->3)-alpha-D-GalNAc-PP-Und <=> UDP + H+ + beta-D-Gal-(1->4)-beta-D-Gal-(1->4)-[beta-D-GlcNAc-(1->2)]-beta-D-Glc-(1->3)-alpha-D-GalNAc-PP-Und (rxn59140)
- H+ [outside] + beta-D-Gal-(1->4)-beta-D-Gal-(1->4)-[beta-D-GlcNAc-(1->2)]-beta-D-Glc-(1->3)-alpha-D-GalNAc-PP-Und [inside] <=> H+ [inside] + beta-D-Gal-(1->4)-beta-D-Gal-(1->4)-[beta-D-GlcNAc-(1->2)]-beta-D-Glc-(1->3)-alpha-D-GalNAc-PP-Und [outside] (rxn59263)
Consumed in:
- 2 beta-D-Gal-(1->4)-beta-D-Gal-(1->4)-[beta-D-GlcNAc-(1->2)]-beta-D-Glc-(1->3)-alpha-D-GalNAc-PP-Und <=> H+ + Bactoprenyl diphosphate + Escherichia coli serotype O:21 O antigen (rxn60137)